A biochemical reaction

## Equation
cis-3,4-Leucopelargonidin + 2-Oxoglutarate + Oxygen <=> Pelargonidin + Succinate + CO2 + 2 H2O

## Compounds
H2O (C00001, H2O)
Oxygen (C00007, O2)
CO2 (C00011, CO2)
2-Oxoglutarate (C00026, C5H6O5)
Succinate (C00042, C4H6O4)
cis-3,4-Leucopelargonidin (C03648, C15H14O6)
Pelargonidin (C05904, C15H11O5)

## Substrate-product pairs
cis-3,4-Leucopelargonidin / Pelargonidin (RC01114)

## Pathways
Flavonoid biosynthesis (map00941)
Metabolic pathways (map01100)
Biosynthesis of secondary metabolites (map01110)

## Modules
Flavonoid biosynthesis, naringenin => pelargonidin (M00138)

The reaction described above: leucocyanidin,2-oxoglutarate:oxygen oxidoreductase
KEGG reaction R04276

## Enzymes
anthocyanidin synthase (EC 1.14.20.4)

## Orthologs
anthocyanidin synthase (ANS, K05277): Arabidopsis AT4G22870, LDOX

## Comment
Leucoanthocyanidin dioxygenase
acidification
